POLDIP2 (polymerase (DNA-directed), delta interacting protein 2)
Signalling relations curated in SPIKE. Organism: Homo sapiens.

- Interacts with: SELENBP1 (IP) [PMID 16169070]; CPE (IP) [PMID 16169070]; TSC22D1 (Y2H) [PMID 17145710]; POLD2 (IP) [PMID 16189514]; PCNA (IP) [PMID 16189514]; ASCC2 (IP) [PMID 16169070]; POLN (Y2H) [PMID 20554254]